AURKB: pathway-derived functional interactions
Reactome functional interaction network. Organism: Homo sapiens.

- AURKB acts on [activation, same complex, shared input] KIF2C, NDC80.
- AURKB acts on [activation] DES, H3-3A, KIF23, MYLK, NCAPD2, NCAPG, NCAPH, NCL, NPM1, NSUN2, RACGAP1, SMC2, SMC4, STMN1, VIM.
- AURKB acts on [catalysis, same complex, shared input] RPS27A, UBA52, UBB, UBC.
- AURKB acts on [catalysis] MECP2.
- AURKB acts on and is acted on by [activation, same complex, shared input] CENPA.
- AURKB is acted on by [activation, same complex, shared input] BUB1.
- AURKB is acted on by [activation] KIF20A, PEBP1.
- AURKB is acted on by [catalysis, same complex, shared input] NUP107, NUP133, NUP160, NUP37, NUP43, NUP85, NUP98, PLK1, PSMA3, RANBP2, RANGAP1, SEH1L.
- AURKB is acted on by [catalysis, shared input] UBE2I.
- AURKB is acted on by [catalysis] AAAS, ADRM1, CCNB1, CCNB2, CDK1, ESPL1, NDC1, NUP153, NUP155, NUP188, NUP205, NUP210, NUP214, NUP35, NUP42, NUP50, NUP54, NUP58, NUP62, NUP88, NUP93, PIAS3, POM121, POM121C, PSMA1, PSMA2, PSMA4, PSMA5, PSMA6, PSMA7, PSMB1, PSMB2, PSMB3, PSMB4, PSMB5, PSMB6, PSMB7, PSMC1, PSMC2, PSMC3, PSMC4, PSMC5, PSMC6, PSMD1, PSMD11, PSMD12, PSMD13, PSMD14, PSMD2, PSMD3, PSMD6, PSMD7, PSMD8, RAE1, SEM1, TPR.
- AURKB is acted on by [expression control, same complex, shared input] RAD21, SMC3.
- AURKB is acted on by [expression control] BCL11A, EP300, JUND, MEF2A, MEF2C, NFKB1, PAX5, RXRA, SPI1, STAT3.
- AURKB is functionally linked, without direction, to [same complex, same reaction, shared input] CDC42, DIAPH2.
- AURKB is functionally linked, without direction, to [same complex, shared input] AHCTF1, ANAPC1, ANAPC10, ANAPC11, ANAPC15, ANAPC16, ANAPC2, ANAPC4, ANAPC5, ANAPC7, AURKC, B9D2, BIRC5, BUB1B, BUB3, CDC16, CDC20, CDC23, CDC26, CDC27, CDCA5, CDCA8, CENPC, CENPE, CENPF, CENPH, CENPI, CENPK, CENPL, CENPM, CENPN, CENPO, CENPP, CENPQ, CENPS, CENPT, CENPU, CKAP5, CLASP1, CLASP2, CLIP1, CUL3, DSN1, DYNC1H1, DYNC1I1, DYNC1I2, DYNC1LI1, DYNC1LI2, DYNLL1, DYNLL2, EML4, ERCC6L, EVI5, FZR1, INCENP, ITGB3BP, KIF18A, KIF2A, KIF2B, KLHL13, KLHL9, KNL1, KNTC1, MAD1L1, MAD2L1, MAPRE1, MIS12, NDE1, NDEL1, NOC2L, NSL1, NUDC, NUF2, PAFAH1B1, PDS5A, PDS5B, PMF1, PPP1CC, PPP2R5D, RASA1, RCC2, RPS27, SEC13, SEPTIN1, SGO1, SGO2, SKA1, SKA2, SMC1A, SPC24, SPC25, SPDL1, STAG1, STAG2, TACC1, TAOK1, TP53, UBE2C, UBE2D1, UBE2E1, UBE2S, WAPL, XPO1, ZW10, ZWILCH, ZWINT.
- AURKB is functionally linked, without direction, to [shared input] SUMO2, SUMO3.